Candidate Homo sapiens genes, from OCR of the figure and alias matching: TNFRSF11B, DKK1, TNF, TNFSF11, SFRP1

Caption: Pathways for osteogenesis and osteoclastogenesis. Osteoblasts mature from mesenchymal stem cells to preosteoblasts. The Wnt signaling pathway antagonists (DKK-1, sclerostin, and SFRP1) and serotonin all inhibit osteogenesis. A number of cell types can synthesize Wnt signaling antagonists. Fibroblast-like synoviocytes from rheumatoid arthritis patients after stimulation with TNF-α, and myeloma cells synthesize DKK-1 and osteocytes synthesize sclerostin. Osteoblasts also now are known to be the main controllers of osteoclastogenesis through the production of RANKL by pre-osteoblast cells. The antagonist of RANKL, OPG, is produced by mature osteoblasts and prevents RANKL from binding to its receptor, RANK, so that osteoclast maturation and activity are inhibited. DKK, dickkopf; OPG, osteoprotegerin; RANKL, receptor activator of nuclear factor-κB ligand; SFRP, secreted frizzled-related protein; TNF, tumor necrosis factor.
Paper: Developments in the scientific understanding of osteoporosis. Nancy E Lane, et al. Arthritis Res Ther. 2009;11(3):228-228. PMC2714097, Figure 1
Pathway figure: Pathways for osteogenesis and osteoclastogenesis
